Type: protein
Organism: Homo sapiens

Curated causal relations that act on it:
1. NFIA (Nuclear factor 1 A-type) up-regulates the quantity of [this protein] by transcriptional regulation.
  Evidence (PMID 31838646; Mus musculus): For example, within the NFI targetome, we identified 6 collagen genes, 13 genes encoding potassium channel or glutamate receptor subunits and a range of factors related to axon guidance (e.g. Slit1, Robo1, Epha4, Epha5, Epha8)
2. NFIB (Nuclear factor 1 B-type) up-regulates the quantity of [this protein] by transcriptional regulation.
  Evidence (PMID 31838646; Mus musculus): For example, within the NFI targetome, we identified 6 collagen genes, 13 genes encoding potassium channel or glutamate receptor subunits and a range of factors related to axon guidance (e.g. Slit1, Robo1, Epha4, Epha5, Epha8)
3. NFIX (Nuclear factor 1 X-type) up-regulates the quantity of [this protein] by transcriptional regulation.
  Evidence (PMID 31838646; Mus musculus): For example, within the NFI targetome, we identified 6 collagen genes, 13 genes encoding potassium channel or glutamate receptor subunits and a range of factors related to axon guidance (e.g. Slit1, Robo1, Epha4, Epha5, Epha8)

Regulated entity: RBFOX3
Identifier: A6NFN3
Protein name: RNA binding protein fox-1 homolog 3